FEM1B: innate immunity interactions
Curated in InnateDB. Organism: Homo sapiens.

- NEDD8 physically associates with FEM1B (physical association). anti tag coimmunoprecipitation, epithelial cell, embryonic kidney cell line, PMID 21145461